CDP-Glycerols
=============

SwissLipids class SLM:000508863.
Abbreviation: CDP-GL
Synonyms: CDP-GL
Parent class: Glycerophospholipids
ChEBI: CHEBI:35774
Subclasses: CDP-1,2-diacyl-sn-glycerol